A logical model

Compartments: cytosol

Species
- UGR: symbol S_1; initial 0; levels 0-1. urogenital ridge This node encompasses the following genes: LHX1, LHX9, EMX2, PAX2 and, PAX8
- NR5A1: symbol S_2; initial 0; levels 0-1. Steroidogenic factor 1 Gene: NR5A1 UniProt ID: Q13285 Gene ID: 2516
- GATA4: symbol S_3; initial 0; levels 0-1. Transcription factor GATA-4 Gene: GATA4 UniProt ID: P43694 Gene ID: 2626
- PGD2: symbol S_4; initial 0; levels 0-1. Prostaglandin D₂
- CTNNB1: symbol S_5; initial 0; levels 0-1. Catenin beta-1 Gene: CTNNB1 UniProt ID: P35222 Gene ID: 1499
- FOXL2: symbol S_6; initial 0; levels 0-1. Forkhead box protein L2 Gene: FOXL2 UniProt ID: P58012 Gene ID: 668
- CBX2: symbol S_7; initial 0; levels 0-1. Chromobox protein homolog 2 Gene: CBX2 UniProt ID: Q14781 Gene ID: 84733
- AMH: symbol S_8; initial 0; levels 0-1. Muellerian-inhibiting factor Gene: AMH UniProt ID: P03971 Gene ID: 268
- WT1mKTS: symbol S_9; initial 0; levels 0-1. Wilms tumor protein -KTS isoform Gene: WT1 UniProt ID: P19544 Gene ID: 7490
- DKK1: symbol S_10; initial 0; levels 0-1. Dickkopf-related protein 1 Gene: DKK1 UniProt ID: O94907 Gene ID: 22943
- RSPO1: symbol S_11; initial 0; levels 0-1. R-spondin-1 Gene: RSPO1 UniProt ID: Q2MKA7 Gene ID: 284654
- FGF9: symbol S_12; initial 0; levels 0-1. Fibroblast growth factor 9 Gene: FGF9 UniProt ID: P31371 Gene ID: 2254
- SRY: symbol S_13; initial 0; levels 0-1. Sex-determining Region Y gene Gene: SRY UniProt ID: Q05066 Gene ID: 6736
- NR0B1: symbol S_14; initial 0; levels 0-1. Nuclear receptor subfamily 0 group B member 1 Gene: NR0B1 UniProt ID: P51843 Gene ID: 190
- WT1pKTS: symbol S_15; initial 0; levels 0-1. Wilms tumor protein +KTS isoform Gene: WT1 UniProt ID: P19544 Gene ID: 7490
- SOX9: symbol S_16; initial 0; levels 0-1. Transcription factor SOX-9 Gene: SOX9 UniProt ID: P48436 Gene ID: 6662
- WNT4: symbol S_17; initial 0; levels 0-1. Protein Wnt-4 Gene: WNT4 UniProt ID: P56705 Gene ID: 54361
- DMRT1: symbol S_18; initial 0; levels 0-1. Doublesex- and mab-3-related transcription factor 1 Gene: DMRT1 UniProt ID: Q9Y5R6 Gene ID: 1761
- DHH: symbol S_19; initial 0; levels 0-1. Desert hedgehog protein Gene: DHH UniProt ID: O43323 Gene ID: 50846

Logical rules
- UGR: level 1 if S_1 = 1 and not (S_17 = 1 or S_2 = 1); otherwise 0
   inputs: UGR (activates), WNT4 (inhibits), NR5A1 (inhibits)
   NR5A1 and WNT4 inhibit UGR. UGR activates UGR.
- NR5A1: level 1 if S_7 = 1 and not (S_14 = 1 and S_17 = 1) or S_3 = 1 and not (S_14 = 1 and S_17 = 1) or S_1 = 1 and not (S_14 = 1 and S_17 = 1) or S_9 = 1 and not (S_14 = 1 and S_17 = 1); otherwise 0
   inputs: WT1mKTS (activates), UGR (activates), WNT4 (activates), CBX2 (activates), NR0B1 (inhibits), GATA4 (activates)
   NR0B1 with WNT4 inhibits NR5A1. CBX2 activates NR5A1. WT1mKTS activates NR5A1. UGR activates NR5A1. GATA4 activates NR5A1.
- GATA4: level 1 if S_13 = 1 or S_2 = 1 or S_1 = 1 or S_17 = 1; otherwise 0
   inputs: SRY (activates), UGR (activates), WNT4 (activates), NR5A1 (activates)
   NR5A1 activates GATA4. SRY activates GATA4. UGR activates GATA4. WNT4 activates GATA.
- PGD2: level 1 if S_16 = 1; otherwise 0
   inputs: SOX9 (activates)
   SOX9 activates PGD2.
- CTNNB1: level 1 if S_11 = 1 and not (S_16 = 1 and S_8 = 1 or S_13 = 1) or S_17 = 1 and not (S_16 = 1 and S_8 = 1 or S_13 = 1); otherwise 0
   inputs: SOX9 (inhibits), AMH (activates), SRY (inhibits), RSPO1 (activates), WNT4 (activates)
   RSPO1 and WNT4 activate CTNNB1. SOX9 with AMH inhibits CTNNB1. AMH is a predicted activator for CTNNB1. SRY inhibits CTNNB1.
- FOXL2: level 1 if S_17 = 1 and S_5 = 1 and not (S_18 = 1 or S_16 = 1); otherwise 0
   inputs: CTNNB1 (activates), SOX9 (inhibits), DMRT1 (inhibits), WNT4 (activates)
   SOX9 inhibits FOXL2. DMRT1 inhibits FOXL2. WNT4 with CTNNB1 activates FOXL2.
- CBX2: level 1 if S_1 = 1 and not (S_14 = 1 and S_5 = 1 and S_17 = 1); otherwise 0
   inputs: CTNNB1 (activates), UGR (activates), WNT4 (activates), NR0B1 (inhibits)
   UGR activatesCBX2. NR0B1 with CTNNB1 and WNT4 inhibits CBX2.
- AMH: level 1 if S_16 = 1 and (S_2 = 1 and S_3 = 1 or S_9 = 1 and S_2 = 1 and S_3 = 1) and not (S_14 = 1 and S_5 = 1); otherwise 0
   inputs: CTNNB1 (activates), SOX9 (activates), WT1mKTS (activates), NR0B1 (inhibits), NR5A1 (activates), GATA4 (activates)
   SOX9 with GATA4 and NR5A1 or GATA4 and NR5A1 and WT1mKTs activates AMH. NROB1 with CTNNB1 inhibits AMH.
- WT1mKTS: level 1 if S_3 = 1 or S_1 = 1; otherwise 0
   inputs: UGR (activates), GATA4 (activates)
   UGR activates WT1mKTS. GATA4 activates WT1mKTS.
- DKK1: level 1 if S_13 = 1 or S_16 = 1; otherwise 0
   inputs: SOX9 (activates), SRY (activates)
   SOX9 and SRY are predicted activators for DKK1.
- RSPO1: level 1 if S_5 = 1 and not (S_10 = 1) or S_17 = 1 and not (S_10 = 1); otherwise 0
   inputs: CTNNB1 (activates), DKK1 (inhibits), WNT4 (activates)
   DKK1 inhibits RSPO1. CTNNB1 and WNT4 activate RSPO1.
- FGF9: level 1 if S_16 = 1 and not (S_17 = 1); otherwise 0
   inputs: SOX9 (activates), WNT4 (inhibits)
   SOX9 activates FGF9. WNT4 inhibits FGF9.
- SRY: level 1 if S_16 = 1 and not (S_5 = 1) or S_13 = 1 and not (S_5 = 1) or S_3 = 1 and S_15 = 1 and S_7 = 1 and S_2 = 1 and not (S_5 = 1) or S_7 = 1 and S_9 = 1 and S_2 = 1 and not (S_5 = 1); otherwise 0
   inputs: SOX9 (activates), CTNNB1 (inhibits), WT1pKTS (activates), WT1mKTS (activates), SRY (activates), CBX2 (activates), GATA4 (activates), NR5A1 (activates)
   SRY activates SRY. GATA4 with CBX2, NRA1, and WT1pKTS activates SRY. SOX9 activates SRY. CBX2 wtih NR5A1 and WT1mKTS activates SRY. CTNNB1 inhibits SRY.
- NR0B1: level 1 if S_9 = 1 and not (S_2 = 1 and S_16 = 1) or S_17 = 1 and S_5 = 1 and not (S_2 = 1 and S_16 = 1); otherwise 0
   inputs: CTNNB1 (activates), SOX9 (activates), WT1mKTS (activates), WNT4 (activates), NR5A1 (inhibits)
   WNT4 with CTNNB1 activates NR0B1. WT1mKTS activates NR0B1. NR5A1 with SOX9 inhibits NR0B1.
- WT1pKTS: level 1 if S_3 = 1 and not (S_17 = 1 and S_5 = 1) or S_1 = 1 and not (S_17 = 1 and S_5 = 1); otherwise 0
   inputs: CTNNB1 (activates), UGR (activates), WNT4 (inhibits), GATA4 (activates)
   GATA4 activates WT1pKTS. UGR activates WT1pKTS. WNT4 with CTNNB1 inhibits WT1pKTS.
- SOX9: level 1 if S_7 = 1 and S_13 = 1 and not (S_6 = 1 or S_17 = 1 or S_5 = 1) or S_13 = 1 and not (S_6 = 1 or S_17 = 1 or S_5 = 1) or S_12 = 1 and S_16 = 1 and not (S_6 = 1 or S_17 = 1 or S_5 = 1) or S_3 = 1 and S_13 = 1 and S_2 = 1 and not (S_6 = 1 or S_17 = 1 or S_5 = 1) or S_4 = 1 and not (S_6 = 1 or S_17 = 1 or S_5 = 1); otherwise 0
   inputs: SOX9 (activates), CTNNB1 (inhibits), FOXL2 (inhibits), SRY (activates), PGD2 (activates), FGF9 (activates), CBX2 (activates), WNT4 (inhibits), GATA4 (activates), NR5A1 (activates)
   GATA4 with NR5A1 and SRY activates SOX9. CTNNB1, FOXL2, and WNT4 inhibit SOX9. FGF9 with SOX9 activates SOX9. CBX2 with SRY activates SOX9. PGD2 activates SOX9.
- WNT4: level 1 if S_14 = 1 and not (S_10 = 1 or S_12 = 1) or S_3 = 1 and not (S_10 = 1 or S_12 = 1) or S_11 = 1 and not (S_10 = 1 or S_12 = 1) or S_5 = 1 and not (S_10 = 1 or S_12 = 1); otherwise 0
   inputs: CTNNB1 (activates), DKK1 (inhibits), FGF9 (inhibits), RSPO1 (activates), NR0B1 (activates), GATA4 (activates)
   NR0B1 activates WNT4. GATA4 activates WNT4. RSPO1 activates WNT4. FGF9 inhibits WNT4. DKK1 inhibits WNT4. CTNNB1 activates WNT4.
- DMRT1: level 1 if S_16 = 1 and not (S_6 = 1) or S_13 = 1 and not (S_6 = 1); otherwise 0
   inputs: SOX9 (activates), FOXL2 (inhibits), SRY (activates)
   FOXL2 inhibits DMRT1. SOX9 and SRY are activators for DMRT1.
- DHH: level 1 if S_16 = 1; otherwise 0
   inputs: SOX9 (activates)
   SOX9 activates DHH.

This is Human Gonadal Sex Determination (SBML model, repository KevinJChen/cellcollective).

Publication: PMID 26573569

BACKGROUND: Gonadal sex determination (GSD) in humans is a complex biological process that takes place in early stages of embryonic development when the bipotential gonadal primordium (BGP) differentiates towards testes or ovaries. This decision is directed by one of two distinct pathways embedded in a GSD network activated in a population of coelomic epithelial cells, the Sertoli progenitor cells (SPC) and the granulosa progenitor cells (GPC). In males, the pathway is activated when the Sex-Determining Region Y (SRY) gene starts to be expressed, whereas in females the WNT4/ β-catenin pathway promotes the differentiation of the GPCs towards ovaries. The interactions and dynamics of the elements that constitute the GSD network are poorly understood, thus our group is interested in inferring the general architecture of this network as well as modeling the dynamic behavior of a set of genes associated to this process under wild-type and mutant conditions. METHODS: We reconstructed the regulatory network of GSD with a set of genes directly associated with the process of differentiation from SPC and GPC towards Sertoli and granulosa cells, respectively. These genes are experimentally well-characterized and the effects of their deficiency have been clinically reported. We modeled this GSD network as a synchronous Boolean network model (BNM) and characterized its attractors under wild-type and mutant conditions. RESULTS: Three attractors with a clear biological meaning were found; one of them corresponding to the currently known gene expression pattern of Sertoli cells, the second correlating to the granulosa cells and, the third resembling a disgenetic gonad. CONCLUSIONS: The BNM of GSD that we present summarizes the experimental data on the pathways for Sertoli and granulosa establishment and sheds light on the overall behavior of a population of cells that differentiate within the developing gonad. With this model we propose a set of regulatory interactions needed to activate either the SRY or the WNT4/ β-catenin pathway as well as their downstream targets, which are critical for further sex differentiation. In addition, we observed a pattern of altered regulatory interactions and their dynamics that lead to some disorders of sex development (DSD).